# SoxR regulon

Organism: Rhizobium leguminosarum bv. viciae 3841
Source: RegPrecise 3
Regulator type: Transcription factor
Regulation mode: activator (repressor)
Size: 4 genes in 4 operons
Method: comparative genomics reconstruction; positions are relative to the first gene's start codon

Regulated operons:
Operon soxR
  Site: ACCTCAACTAATCTTGAGGT at -29 (score 6.3)
  soxR (RL4397): Redox-sensitive transcriptional activator, MerR family
Operon PF03358
  Site: ACCTCAAGATTAGTTGAGGT at -74 (score 6.3)
  PF03358 (RL4398): NADPH-dependent FMN reductase
Operon PF00903
  Site: ACCTCAACCGATGTTGAGGT at -69 (score 6)
  PF00903 (RL4165): Glyoxalase/bleomycin resistance protein/dioxygenase
Operon PF03992
  Site: ACCTCAGGTTAACTTGAGGA at -63 (score 6)
  PF03992 (RL3412): Monooxygenase

Biological process: Superoxide stress response
Effector: Paraquat
Regulator family: MerR
Regulator locus tag: RL4397
Regulog: SoxR - Rhizobiales
